EC 3.1.3.95, phosphatidylinositol-3,5-bisphosphate 3-phosphatase (SABIO-RK enzyme)
Other names: 1-phosphatidyl-1D-myo-inositol-3,5-bisphosphate 3-phosphohydrolase; PtdIns-3,5-P2 3-Ptase
Class: Hydrolases > Acting on ester bonds > Phosphoric monoester hydrolases

Reactions measured:
- H2O + 1-Phosphatidyl-1D-myo-inositol 3,5-bisphosphate <-> Phosphate + 1-Phosphatidyl-1D-myo-inositol 5-phosphate